Pathway figure: Hydrogen sulfide, nitric oxide, and neurodegenerative disorders.
Paper: Hydrogen sulfide, nitric oxide, and neurodegenerative disorders. Sandesh Panthi, et al. Transl Neurodegener. 2018;7:3. PMC5810063, Fig. 1
Text mining of the figure suggests these Homo sapiens genes: PDE1C, PDE1B, NT5C2, PDE9A, PDE8A, PDE11A, PDE1A, PDE3A, SGCB, PDE4A, PDE4B, PDE10A, PDE3B, PDE8B, PDE2A, PDE6A, PDE6B, PDE7B, PDE4D, PDE7A, PDE4C, PRKG1, PDE6C

Caption: NO-cGMP signaling pathway: Highly membrane permeable NO binds with NO-soluble Guanylyl cyclase (sGC) which causes conformational changes, and it induces the conversion of GTP-cGMP. cGMP interacts with various intracellular proteins like phosphodiesterase (PDE), cGMP-gated channels (CNG) and protein kinase G (PKG) which stimulates various downstream substrates. Other various pathways are triggered, and many physiological effects starts in cellular level. (Figure adapted and modified from [])
